MSMP expression regulation in cancer cells and its pro-angiogenic role in ovarian tumors
Homo sapiens pathway, WikiPathways WP4397
Classified as: neoplastic cell; ovarian cancer; endothelial cell; CC chemokine mediated signaling pathway; cancer pathway

Proposed model for regulation of MSMP expression in cancer cells under hypoxic conditions and the proangiogenic role of MSMP in ovarian tumors.

The recruitment of the transcriptional repressor CTCF to the MSMP enhancer region is regulated by changes in H3 acetylation of the MSMP enhancer. In hypoxic conditions, the repressor-enhancer binding is disrupted, leading to increased expression of MSMP. Secretion of MSMP triggers MAPK signaling in endothelial cells (presumably via CCR2 signaling), which promotes angiogenesis. 

This suggests that MSMP inhibition in combination with antiangiogenesis drugs (anti-VEGF) could be a new strategy to overcome resistance to antiangiogenesis therapy.

Description adapted from Mitamura et al.

Steps of the pathway (the order is not curated; it follows the arrows of the diagram):
1. CTCF [nucleus] binds Enhancer [nucleus] (inhibited by Hypoxia [nucleus])
2. Enhancer -> MSMP [nucleus] (transcription/translation)
3. MSMP [nucleus] leads to MSMP (dashed line)
4. MSMP binds CCR2
5. CCR2 leads to [MAPK signaling]
6. [MAPK signaling] leads to [Angiogenesis] (dashed line)

Gene products (3): CCR2, MSMP, CTCF

Linked pathways: MAPK signaling; Angiogenesis
Diagram labels: Endothelial cell; Nucleus; Tumor cell
References:
- Mitamura T et al. (2018) Induction of anti-VEGF therapy resistance by upregulated expression of microseminoprotein (MSMP). Oncogene. PMID 29059175